EFNA5 (ephrin-A5)
Signalling relations curated in SPIKE. Organism: Homo sapiens.

Interacts with: ABL1 [PMID 17474147]; MTTP [PMID 17474147]